Metal-binding protein ZinT (zinT, b1973, UniProt P76344)

Organism: Escherichia coli K-12 MG1655
General function: response to cadmium ion
Specific function: May function as a periplasmic zinc chaperone or mediate direct transport of zinc from the periplasm to the cytoplasm under zinc-limited conditions. Binds zinc with high affinity, and can also bind cadmium, mercury or nickel. Preferentially binds Zn(2+) over Cd(2+). Contains one high affinity metal binding site, and can bind additional metal ions at other sites.

Gene Ontology:
Function: cadmium ion binding; cellular response to zinc ion starvation; cytoplasm; outer membrane-bounded periplasmic space; response to cadmium ion; zinc ion binding